Compound: Panamine
KEGG compound C10778

Properties:
* Formula: C20H33N3
* Exact mass: 315.2674
* Mol weight: 315.50

Cross-references:
* CAS: 2448-27-3
* PubChem: 12961
* KNApSAcK: C00002231
* NIKKAJI: J34.324B
